Organism: Homo sapiens
Source: CollecTRI2
Regulator class: other regulator or complex
Content: signed links from curated resources and from text mining of abstracts (ExTRI2); counts in brackets are statements of an increase or a decrease

Activated targets (4):
- CD82 (CD82 molecule): SIGNOR (2 up, 0 down); PMID 20501643
- CDKN1A (cyclin dependent kinase inhibitor 1A): SIGNOR (2 up, 0 down); PMID 20501643
- TIMP1 (TIMP metallopeptidase inhibitor 1): SIGNOR (2 up, 0 down); PMID 20501643
- TP53 (tumor protein p53): SIGNOR (2 up, 0 down); PMID 20501643

Regulator: SPRY4 (sprouty RTK signaling antagonist 4)
